Reaction: (1S,5R)-carveol (MNXM1371224) + NADP(+) (MNXM5) + H2O (WATER) = (4S)-limonene (MNXM1372148) + H(+) (MNXM1) + O2 (MNXM735438) + NADPH (MNXM738702)
Mass and charge balanced.
Compounds:
- (1S,5R)-carveol (MNXM1371224; chebi:15389), C10H16O, charge 0, SMILES C=C(C)[C@@H]1CC=C(C)[C@@H](O)C1
- NADP(+) (MNXM5; chebi:58349), C21H25N7O17P3, charge -3, SMILES NC(=O)C1=CC=C[N+]([C@@H]2O[C@H](COP(=O)([O-])OP(=O)([O-])OC[C@H]3O[C@@H](N4C=NC5=C4N=CN=C5N)[C@H](OP(=O)([O-])[O-])[C@@H]3O)[C@@H](O)[C@H]2O)=C1
- H2O (WATER; mnx:WATER), H2O, charge 0, SMILES [H]O[H]
- (4S)-limonene (MNXM1372148; chebi:15383), C10H16, charge 0, SMILES C=C(C)[C@@H]1CC=C(C)CC1
- H(+) (MNXM1; mnx:PROTON), H, charge 1, SMILES [H+]
- O2 (MNXM735438; chebi:15379), O2, charge 0, SMILES O=O
- NADPH (MNXM738702; chebi:57783), C21H26N7O17P3, charge -4, SMILES NC(=O)C1=CN([C@@H]2O[C@H](COP(=O)([O-])OP(=O)([O-])OC[C@H]3O[C@@H](N4C=NC5=C4N=CN=C5N)[C@H](OP(=O)([O-])[O-])[C@@H]3O)[C@@H](O)[C@H]2O)C=CC1

The same reaction in each source database:
- BiGG: H2O H2O + Nicotinamide adenine dinucleotide phosphate + (-)-trans-carveol = H+ + Nicotinamide adenine dinucleotide phosphate - reduced + O2 O2 + Limnen c
- ModelSEED: NADPH + O2 + H+ + Limonene = H2O + NADP + (-)-trans-Carveol
- VMH: O2 + h + Nicotinamide adenine dinucleotide phosphate - reduced + limonene => Water + Nicotinamide adenine dinucleotide phosphate + (-)-trans-carveol

Names: Cytochrome P450 2C9; (-)-Limonene,NADPH:oxygen oxidoreductase (6-hydroxylating); (-)-limonene 6-hydroxylase; (-)-limonene 6-monooxygenase; (-)-limonene,NADPH:oxygen oxidoreductase (6-hydroxylating); (S)-limonene 6-monooxygenase; (S)-limonene,NADPH:oxygen oxidoreductase (6-hydroxylating); R02468
EC numbers: 1.14.13.48 (Transferred entry: 1.14.14.51)
Source identifiers: BiGG P4502C92, ModelSEED rxn01786, VMH P4502C92
MetaNetX MNXR145860
